pralsetinib
Homo sapiens, Comparative Toxicogenomics Database, MeSH C000655704

Pralsetinib results in decreased phosphorylation of protein:
- AKT1, AKT2, AKT3, MAPK1, MAPK3, RET (PMID 37301138)

Pralsetinib results in increased cleavage of protein:
- PARP1 (PMID 37301138)

Interactions in context:
- [pralsetinib co-treated with cobaltous chloride] results in decreased phosphorylation of AKT1 protein (PMID 37301138)
- [pralsetinib co-treated with cobaltous chloride] results in decreased phosphorylation of AKT2 protein (PMID 37301138)
- [pralsetinib co-treated with cobaltous chloride] results in decreased phosphorylation of AKT3 protein (PMID 37301138)
- Arsenic Trioxide inhibits the reaction [pralsetinib results in increased expression of GLI1 protein] (PMID 37301138)
- [cobaltous chloride co-treated with pralsetinib] results in increased expression of GLI1 protein (PMID 37301138)
- GANT 61 inhibits the reaction [pralsetinib results in increased expression of GLI1 protein] (PMID 37301138)
- pralsetinib results in increased expression of and results in increased phosphorylation of and results in increased localization of GLI1 protein (PMID 37301138)
- [pralsetinib co-treated with cobaltous chloride] results in decreased expression of HIF1A protein (PMID 37301138)
- [pralsetinib co-treated with cobaltous chloride] results in decreased phosphorylation of MAPK3 protein (PMID 37301138)
- Arsenic Trioxide promotes the reaction [pralsetinib results in increased cleavage of PARP1 protein] (PMID 37301138)
- [pralsetinib co-treated with cobaltous chloride] results in increased cleavage of PARP1 protein (PMID 37301138)

Effects on cell and tissue processes:
- pralsetinib results in increased negative regulation of cell population proliferation, in Thyroid Gland, Cell Line, Tumor (PMID 37301138)
- GLI1 promotes the reaction [pralsetinib results in increased negative regulation of response to drug], in Thyroid Gland, Cell Line, Tumor (PMID 37301138)
- [GLI1 promotes the reaction [pralsetinib results in increased negative regulation of response to drug]] which results in increased expression of ABCG1 mRNA, in Thyroid Gland, Cell Line, Tumor (PMID 37301138)
- [GLI1 promotes the reaction [pralsetinib results in increased negative regulation of response to drug]] which results in increased expression of MYCN mRNA, in Thyroid Gland, Cell Line, Tumor (PMID 37301138)
- pralsetinib results in increased negative regulation of response to drug, in Thyroid Gland, Cell Line, Tumor (PMID 37301138)
- Arsenic Trioxide promotes the reaction [pralsetinib results in increased positive regulation of cell death], in Thyroid Gland, Cell Line, Tumor (PMID 37301138)
- GANT 61 promotes the reaction [pralsetinib results in increased positive regulation of cell death], in Thyroid Gland, Cell Line, Tumor (PMID 37301138)
- pralsetinib results in increased positive regulation of cell death, in Thyroid Gland, Cell Line, Tumor (PMID 37301138)
